Organism: Bos taurus
Source: PhosphoSitePlus regulatory sites

Modified sites with a known effect (1):
- S41 phosphorylation: AATKIQAsFRGHITR | domain IQ | function: protein processing | note: inhibits cleavage by m-calpain; blocks proteolytic cleavage by m-calpain | PMID 16212546; 17326767

Protein: GAP43 (growth associated protein 43)
Protein type: Cell surface
UniProt: P06836
